PMID:20364084 GLRX5 Hsap
GO-CAM causal activity model. Organism: Homo sapiens.

Activities:
1. activity of GLRX5 [mutant phenotype: PMID 20364084]
   part of: sulfate ion homeostasis [PMID 20364084]

2. activity of GLRX5 [mutant phenotype: PMID 20364084]
   is causally upstream of or within erythrocyte differentiation [mutant phenotype: PMID 20364084]

3. iron-sulfur cluster chaperone activity, enabled by GLRX5 [mutant phenotype: PMID 20364084]
Other statements:
- GLRX5 (active in mitochondrion) [direct assay: PMID 20364084]

Gene products: GLRX5